# Igf1r (insulin-like growth factor I receptor)

Organism: Mus musculus
Source: PhosphoSitePlus kinase-substrate dataset
Notation: residue and position, then seven residues on each side, with modifiable residues in lower case

Substrates (2):
- Crk (Crk proto-oncogene, adaptor protein): Y221 GGPEPGPyAQPsVNt (in vitro)
- Igf1r (insulin-like growth factor I receptor): Y974 RLGNGVLyASVNPEy (in vivo and in vitro); Y981 yASVNPEyFSAADVY (in vivo and in vitro); Y1167 RDIyEtDyyRKGGkG in PK_Tyr_Ser-Thr (in vitro); Y1163 FGMTRDIyEtDyyRK in PK_Tyr_Ser-Thr (in vivo and in vitro); Y1352 sFDERQPyAHMNGGR (in vivo and in vitro); Y1168 DIyEtDyyRKGGkGL in PK_Tyr_Ser-Thr (in vivo and in vitro)
